Tricarboxylic acid cycle in Rickettsia japonica

Class: Carbohydrate metabolism

Sub-pathway: isocitrate from oxaloacetate
Step 1 of 2: Citrate synthase, gene gltA, UniProt Q59742, EC 2.3.3.16
  oxaloacetate + acetyl-CoA + H2O = citrate + CoA + H(+) [RHEA:16845]
